cg1308 regulon
Corynebacterium glutamicum ATCC 13032, CoryneRegNet 7

Repressed targets (4):
- cg1308: site aaaatctgaacccttgttcatttatgaat, experimental, PMID 22706057
Operon starting at cg1309
  - catA2 (cg1311): experimental, PMID 16963551, 17183485, 21559286, 22706057
  - cg1309: site ttatgaatcatgattcagaa and aaaatctgaacccttgttcatttatgaat, experimental, PMID 16963551, 17183485, 21559286, 22706057
  - tfdF (cg1310): experimental, PMID 16963551, 17183485, 21559286, 22706057
